Curated chemical-gene interactions, Comparative Toxicogenomics Database
Organism: Sus scrofa

Interactions in context:
- the compound inhibits the reaction [Quinuclidinyl Benzilate binds to CHRM4 protein] (PMID 8744975)

Compound: himbacine (MeSH C048172)
